Chelating Agents (part 2 of 3)
Homo sapiens, Comparative Toxicogenomics Database, MeSH D002614

- [Chelating Agents binds to Copper] which results in increased expression of GNA12 mRNA (PMID 30911355)
- [Chelating Agents binds to Copper] which results in decreased expression of GNB3 mRNA (PMID 30911355)
- [Chelating Agents binds to Copper] which results in increased expression of GNB4 mRNA (PMID 30911355)
- [Chelating Agents binds to Copper] which results in increased expression of GNB5 mRNA (PMID 30911355)
- [Chelating Agents binds to Copper] which results in increased expression of GNG12 mRNA (PMID 30911355)
- [Chelating Agents binds to Copper] which results in decreased expression of GNG13 mRNA (PMID 30911355)
- [Chelating Agents binds to Copper] which results in increased expression of GNG5 mRNA (PMID 30911355)
- [Chelating Agents binds to Copper] which results in decreased expression of GNG7 mRNA (PMID 30911355)
- [Chelating Agents binds to Copper] which results in increased expression of GORAB mRNA (PMID 30911355)
- [Chelating Agents binds to Copper] which results in increased expression of GPT2 mRNA (PMID 30911355)
- [Chelating Agents binds to Copper] which results in increased expression of GSTM3 mRNA (PMID 30911355)
- [Chelating Agents binds to Copper] which results in increased expression of GSTP1 mRNA (PMID 30911355)
- [Chelating Agents binds to Copper] which results in decreased expression of GTSE1 mRNA (PMID 30911355)
- [Chelating Agents binds to Copper] which results in increased expression of GYS1 mRNA (PMID 30911355)
- [Chelating Agents binds to Copper] which results in decreased expression of HDAC1 mRNA (PMID 30911355)
- [Chelating Agents binds to Copper] which results in increased expression of HES6 mRNA (PMID 31162603)
- [Chelating Agents binds to Copper] which results in decreased expression of HIF1A mRNA (PMID 30911355)
- [Chelating Agents binds to Copper] which results in decreased expression of HLX mRNA (PMID 31162603)
- [Chelating Agents binds to Copper] which results in increased expression of HMOX1 mRNA (PMID 30911355)
- [Chelating Agents binds to Copper] which results in increased expression of HRK mRNA (PMID 30911355)
- [Chelating Agents binds to Copper] which results in decreased expression of HSP90AA1 mRNA (PMID 30911355)
- [Chelating Agents binds to Copper] which results in decreased expression of HSP90AB1 mRNA (PMID 30911355)
- [Chelating Agents binds to Copper] which affects the expression of HSP90B1 mRNA (PMID 30911355)
- [Chelating Agents binds to Copper] which results in increased expression of HSPA1B mRNA (PMID 30911355)
- [Chelating Agents binds to Copper] which results in decreased expression of HSPA2 mRNA (PMID 30911355)
- [Chelating Agents binds to Copper] which results in decreased expression of HSPA8 mRNA (PMID 30911355)
- [Chelating Agents binds to Copper] which affects the expression of HSPB1 mRNA (PMID 30911355)
- [Chelating Agents binds to Copper] which results in increased expression of ICAM1 mRNA (PMID 30911355)
- [Chelating Agents binds to Copper] which results in increased expression of IDH1 mRNA (PMID 30911355)
- [Chelating Agents binds to Copper] which results in increased expression of IFNAR1 mRNA (PMID 30911355)
- [Chelating Agents binds to Copper] which results in increased expression of IFNAR2 mRNA (PMID 30911355)
- [Chelating Agents binds to Copper] which affects the expression of IGFBP3 mRNA (PMID 30911355)
- [Chelating Agents binds to Copper] which results in increased expression of IKBKB mRNA (PMID 30911355)
- [Chelating Agents binds to Copper] which results in increased expression of IL1A mRNA (PMID 30911355)
- [Chelating Agents binds to Copper] which results in decreased expression of IL1R1 mRNA (PMID 30911355)
- [Chelating Agents binds to Copper] which results in increased expression of IL1RAP mRNA (PMID 30911355)
- [Chelating Agents binds to Copper] which results in decreased expression of IL3RA mRNA (PMID 30911355)
- [Chelating Agents binds to Copper] which results in decreased expression of IL6 mRNA (PMID 30911355)
- [Chelating Agents binds to Copper] which results in increased expression of IL6R mRNA (PMID 30911355)
- [Chelating Agents binds to Copper] which results in increased expression of IL7 mRNA (PMID 30911355)
- [Chelating Agents binds to Copper] which results in decreased expression of IL7R mRNA (PMID 30911355)
- [Chelating Agents binds to Copper] which results in increased expression of INSR mRNA (PMID 30911355)
- [Chelating Agents binds to Copper] which affects the expression of IRAK1 mRNA (PMID 30911355)
- [Chelating Agents binds to Copper] which results in decreased expression of IRS1 mRNA (PMID 30911355)
- [Chelating Agents binds to Copper] which results in increased expression of ITGA1 mRNA (PMID 30911355)
- [Chelating Agents binds to Copper] which results in decreased expression of ITGA10 mRNA (PMID 30911355)
- [Chelating Agents binds to Copper] which results in increased expression of ITGA11 mRNA (PMID 30911355)
- [Chelating Agents binds to Copper] which results in increased expression of ITGA2 mRNA (PMID 30911355)
- [Chelating Agents binds to Copper] which results in decreased expression of ITGA2B mRNA (PMID 30911355)
- [Chelating Agents binds to Copper] which results in decreased expression of ITGA3 mRNA (PMID 30911355)
- [Chelating Agents binds to Copper] which results in increased expression of ITGA4 mRNA (PMID 30911355)
- [Chelating Agents binds to Copper] which results in increased expression of ITGA5 mRNA (PMID 30911355)
- [Chelating Agents binds to Copper] which results in increased expression of ITGA6 mRNA (PMID 30911355)
- [Chelating Agents binds to Copper] which results in decreased expression of ITGA7 mRNA (PMID 30911355)
- [Chelating Agents binds to Copper] which results in increased expression of ITGAV mRNA (PMID 30911355)
- [Chelating Agents binds to Copper] which results in increased expression of ITGB4 mRNA (PMID 30911355)
- [Chelating Agents binds to Copper] which affects the expression of ITGB5 mRNA (PMID 30911355)
- [Chelating Agents binds to Copper] which results in decreased expression of ITGB6 mRNA (PMID 30911355)
- [Chelating Agents binds to Copper] which results in decreased expression of ITGB8 mRNA (PMID 30911355)
- [Chelating Agents binds to Copper] which results in decreased expression of ITPR1 mRNA (PMID 30911355)
- [Chelating Agents binds to Copper] which results in increased expression of ITPR2 mRNA (PMID 30911355)
- [Chelating Agents binds to Copper] which results in increased expression of ITPR3 mRNA (PMID 30911355)
- [Chelating Agents binds to Copper] which results in decreased expression of JADE2 mRNA (PMID 31162603)
- [Chelating Agents binds to Copper] which results in increased expression of JAK1 mRNA (PMID 30911355)
- [Chelating Agents binds to Copper] which results in increased expression of JAK2 mRNA (PMID 30911355)
- [Chelating Agents binds to Copper] which results in decreased expression of JAK3 mRNA (PMID 30911355)
- [Chelating Agents binds to Copper] which results in increased expression of JUN mRNA (PMID 30911355)
- [Chelating Agents binds to Copper] which results in increased expression of JUND mRNA (PMID 30911355)
- [Chelating Agents binds to Copper] which results in increased expression of JUP mRNA (PMID 30911355)
- [Chelating Agents binds to Copper] which results in decreased expression of KATNB1 mRNA (PMID 31162603)
- [Chelating Agents binds to Copper] which affects the expression of KEAP1 mRNA (PMID 30911355)
- [Chelating Agents binds to Copper] which results in increased expression of KEAP1 mRNA (PMID 30911355)
- [Chelating Agents binds to Copper] which results in decreased expression of KIT mRNA (PMID 30911355, 31162603)
- [Chelating Agents binds to Copper] which results in increased expression of KITLG mRNA (PMID 30911355)
- [Chelating Agents binds to Copper] which results in increased expression of KRAS mRNA (PMID 30911355)
- [Chelating Agents binds to Copper] which results in increased expression of LAMA1 mRNA (PMID 30911355)
- [Chelating Agents binds to Copper] which results in increased expression of LAMA3 mRNA (PMID 30911355)
- [Chelating Agents binds to Copper] which results in decreased expression of LAMA5 mRNA (PMID 30911355)
- [Chelating Agents binds to Copper] which results in decreased expression of LAMB1 mRNA (PMID 30911355)
- [Chelating Agents binds to Copper] which results in decreased expression of LAMB2 mRNA (PMID 30911355)
- [Chelating Agents binds to Copper] which results in increased expression of LAMB3 mRNA (PMID 30911355)
- [Chelating Agents binds to Copper] which results in increased expression of LAMC1 mRNA (PMID 30911355)
- [Chelating Agents binds to Copper] which results in increased expression of LAMC2 mRNA (PMID 30911355)
- [Chelating Agents binds to Copper] which results in decreased expression of LAMC3 mRNA (PMID 30911355)
- [Chelating Agents binds to Copper] which results in increased expression of LAMTOR3 mRNA (PMID 30911355)
- [Chelating Agents binds to Copper] which results in increased expression of LMNA mRNA (PMID 30911355)
- [Chelating Agents binds to Copper] which results in decreased expression of LMNB1 mRNA (PMID 30911355)
- [Chelating Agents binds to Copper] which results in decreased expression of LMNB2 mRNA (PMID 30911355)
- [Chelating Agents binds to Copper] which results in increased expression of LPAR2 mRNA (PMID 30911355)
- [Chelating Agents binds to Copper] which results in increased expression of LPAR5 mRNA (PMID 30911355)
- [Chelating Agents binds to Copper] which results in increased expression of LRP5 mRNA (PMID 30911355)
- [Chelating Agents binds to Copper] which results in decreased expression of LTBR mRNA (PMID 30911355)
- [Chelating Agents binds to Copper] which results in increased expression of LYN mRNA (PMID 30911355)
- [Chelating Agents binds to Copper] which affects the expression of MAD2L2 mRNA (PMID 30911355)
- [Chelating Agents binds to Copper] which results in increased expression of MAFB mRNA (PMID 31162603)
- [Chelating Agents binds to Copper] which results in increased expression of MALT1 mRNA (PMID 30911355)
- [Chelating Agents binds to Copper] which results in increased expression of MAP2K1 mRNA (PMID 30911355)
- [Chelating Agents binds to Copper] which affects the expression of MAP2K2 mRNA (PMID 30911355)
- [Chelating Agents binds to Copper] which results in increased expression of MAP2K3 mRNA (PMID 30911355)
- [Chelating Agents binds to Copper] which results in increased expression of MAP2K4 mRNA (PMID 30911355)
- [Chelating Agents binds to Copper] which results in increased expression of MAP2K5 mRNA (PMID 30911355)
- [Chelating Agents binds to Copper] which results in decreased expression of MAP2K6 mRNA (PMID 30911355)
- [Chelating Agents binds to Copper] which results in increased expression of MAP2K7 mRNA (PMID 30911355)
- [Chelating Agents binds to Copper] which results in increased expression of MAP3K1 mRNA (PMID 30911355)
- [Chelating Agents binds to Copper] which results in decreased expression of MAP3K11 mRNA (PMID 30911355)
- [Chelating Agents binds to Copper] which results in increased expression of MAP3K14 mRNA (PMID 30911355)
- [Chelating Agents binds to Copper] which results in increased expression of MAP3K2 mRNA (PMID 30911355)
- [Chelating Agents binds to Copper] which results in increased expression of MAP3K3 mRNA (PMID 30911355)
- [Chelating Agents binds to Copper] which results in increased expression of MAP3K4 mRNA (PMID 30911355)
- [Chelating Agents binds to Copper] which results in decreased expression of MAP3K5 mRNA (PMID 30911355)
- [Chelating Agents binds to Copper] which results in decreased expression of MAP3K6 mRNA (PMID 30911355)
- [Chelating Agents binds to Copper] which results in increased expression of MAP3K8 mRNA (PMID 30911355)
- [Chelating Agents binds to Copper] which results in decreased expression of MAP4K2 mRNA (PMID 30911355)
- [Chelating Agents binds to Copper] which results in increased expression of MAP4K3 mRNA (PMID 30911355)
- [Chelating Agents binds to Copper] which results in increased expression of MAP4K4 mRNA (PMID 30911355)
- [Chelating Agents binds to Copper] which results in decreased phosphorylation of MAPK1 protein (PMID 30911355)
- [Chelating Agents binds to Copper] which results in increased expression of MAPK1 mRNA (PMID 30911355)
- [Chelating Agents binds to Copper] which results in decreased expression of MAPK12 mRNA (PMID 30911355)
- [Chelating Agents binds to Copper] which results in decreased expression of MAPK3 mRNA (PMID 30911355)
- [Chelating Agents binds to Copper] which results in decreased phosphorylation of MAPK3 protein (PMID 30911355)
- [Chelating Agents binds to Copper] which results in increased expression of MAPK7 mRNA (PMID 30911355)
- [Chelating Agents binds to Copper] which results in increased expression of MAPK8 mRNA (PMID 30911355)
- [Chelating Agents binds to Copper] which results in decreased expression of MAPK8IP2 mRNA (PMID 30911355, 31162603)
- [Chelating Agents binds to Copper] which results in decreased expression of MAPK8IP3 mRNA (PMID 30911355)
- [Chelating Agents binds to Copper] which results in decreased expression of MAPKAPK3 mRNA (PMID 30911355)
- [Chelating Agents binds to Copper] which results in increased expression of MAPKAPK5 mRNA (PMID 30911355)
- [Chelating Agents binds to Copper] which results in decreased expression of MATN2 mRNA (PMID 31162603)
- [Chelating Agents binds to Copper] which results in increased expression of MAX mRNA (PMID 30911355)
- [Chelating Agents binds to Copper] which affects the expression of MCL1 mRNA (PMID 30911355)
- [Chelating Agents binds to Copper] which results in decreased expression of MCM2 mRNA (PMID 30911355)
- [Chelating Agents binds to Copper] which results in decreased expression of MCM3 mRNA (PMID 30911355)
- [Chelating Agents binds to Copper] which results in decreased expression of MCM4 mRNA (PMID 30911355)
- [Chelating Agents binds to Copper] which results in decreased expression of MCM5 mRNA (PMID 30911355)
- [Chelating Agents binds to Copper] which results in decreased expression of MCM6 mRNA (PMID 30911355)
- [Chelating Agents binds to Copper] which results in decreased expression of MCM7 mRNA (PMID 30911355)
- [Chelating Agents binds to Copper] which results in increased expression of MDM2 mRNA (PMID 30911355)
- [Chelating Agents binds to Copper] which results in increased expression of MDM4 mRNA (PMID 30911355)
- [Chelating Agents binds to Copper] which results in decreased expression of MECOM mRNA (PMID 30911355)
- [Chelating Agents binds to Copper] which affects the expression of MET mRNA (PMID 30911355)
- [Chelating Agents binds to Copper] which results in increased expression of MGST1 mRNA (PMID 30911355)
- [Chelating Agents binds to Copper] which results in increased expression of MGST3 mRNA (PMID 30911355)
- [Chelating Agents binds to Copper] which results in decreased expression of MITF mRNA (PMID 30911355)
- [Chelating Agents binds to Copper] which results in increased expression of MKNK2 mRNA (PMID 30911355)
- [Chelating Agents binds to Copper] which results in decreased expression of MLH1 mRNA (PMID 30911355)
- [Chelating Agents binds to Copper] which results in decreased expression of MRAS mRNA (PMID 30911355)
- [Chelating Agents binds to Copper] which results in decreased expression of MSH2 mRNA (PMID 30911355)
- [Chelating Agents binds to Copper] which results in decreased expression of MSH6 mRNA (PMID 30911355)
- [Chelating Agents binds to Copper] which results in increased expression of MTHFD2 mRNA (PMID 30911355)
- [Chelating Agents binds to Copper] which results in decreased expression of MTOR mRNA (PMID 30911355)
- [Chelating Agents binds to Copper] which results in increased expression of MYC mRNA (PMID 30911355)
- [Chelating Agents binds to Copper] which results in decreased expression of NAPA mRNA (PMID 31162603)
- [Chelating Agents binds to Copper] which results in increased expression of NAV1 mRNA (PMID 31162603)
- [Chelating Agents binds to Copper] which results in increased expression of NCOA3 mRNA (PMID 30911355)
- [Chelating Agents binds to Copper] which results in decreased expression of NCOA4 mRNA (PMID 30911355)
- [Chelating Agents binds to Copper] which results in increased expression of NF1 mRNA (PMID 30911355)
- [Chelating Agents binds to Copper] which affects the expression of NFE2L2 mRNA (PMID 30911355)
- [Chelating Agents binds to Copper] which results in increased expression of NFE2L2 mRNA (PMID 30911355)
- [Chelating Agents binds to Copper] which results in increased expression of NFKB1 mRNA (PMID 30911355)
- [Chelating Agents binds to Copper] which affects the expression of NFKB2 mRNA (PMID 30911355)
- [Chelating Agents binds to Copper] which affects the expression of NFKBIA mRNA (PMID 30911355)
- [Chelating Agents binds to Copper] which results in decreased phosphorylation of NFKBIA protein (PMID 30911355)
- [Chelating Agents binds to Copper] which results in increased expression of NGF mRNA (PMID 30911355)
- [Chelating Agents binds to Copper] which affects the expression of NGFR mRNA (PMID 30911355)
- [Chelating Agents binds to Copper] which results in decreased expression of NKX2-5 mRNA (PMID 31162603)
- [Chelating Agents binds to Copper] which results in increased expression of NKX3-1 mRNA (PMID 30911355)
- [Chelating Agents binds to Copper] which results in increased expression of NQO1 mRNA (PMID 30911355)
- [Chelating Agents binds to Copper] which results in decreased expression of NR4A1 mRNA (PMID 30911355)
- [Chelating Agents binds to Copper] which results in increased expression of NRAS mRNA (PMID 30911355)
- [Chelating Agents binds to Copper] which results in increased expression of NRCAM mRNA (PMID 31162603)
- [Chelating Agents binds to Copper] which results in decreased expression of NRXN3 mRNA (PMID 31162603)
- [Chelating Agents binds to Copper] which results in decreased expression of NTN3 mRNA (PMID 31162603)
- [Chelating Agents binds to Copper] which results in increased expression of ORC6 mRNA (PMID 30911355)
- [Chelating Agents binds to Copper] which results in increased expression of OSGIN1 mRNA (PMID 30911355)
- [Chelating Agents binds to Copper] which results in increased expression of OSMR mRNA (PMID 30911355)
- [Chelating Agents binds to Copper] which results in increased expression of PAK2 mRNA (PMID 30911355)
- [Chelating Agents binds to Copper] which results in decreased expression of PARP1 mRNA (PMID 30911355)
- [Chelating Agents binds to Copper] which results in increased cleavage of PARP1 protein (PMID 30911355)
- [Chelating Agents binds to Copper] which results in increased expression of PARP2 mRNA (PMID 30911355)
- [Chelating Agents binds to Copper] which results in decreased expression of PARP3 mRNA (PMID 30911355)
- [Chelating Agents binds to Copper] which results in increased expression of PARP4 mRNA (PMID 30911355)
- [Chelating Agents binds to Copper] which results in increased expression of PCK2 mRNA (PMID 30911355)
- [Chelating Agents binds to Copper] which results in decreased expression of PCNA mRNA (PMID 30911355)
- [Chelating Agents binds to Copper] which results in increased expression of PDGFA mRNA (PMID 30911355)
- [Chelating Agents binds to Copper] which affects the expression of PDGFB mRNA (PMID 30911355)
- [Chelating Agents binds to Copper] which results in decreased expression of PDGFC mRNA (PMID 30911355)
- [Chelating Agents binds to Copper] which results in decreased expression of PDGFD mRNA (PMID 30911355)
- [Chelating Agents binds to Copper] which results in decreased expression of PDGFRB mRNA (PMID 30911355)
- [Chelating Agents binds to Copper] which results in increased expression of PDPK1 mRNA (PMID 30911355)
- [Chelating Agents binds to Copper] which results in increased expression of PERP mRNA (PMID 30911355)
- [Chelating Agents binds to Copper] which results in increased expression of PHGDH mRNA (PMID 30911355, 31162603)
- [Chelating Agents binds to Copper] which results in increased expression of PHLPP1 mRNA (PMID 30911355)
- [Chelating Agents binds to Copper] which results in increased expression of PHLPP2 mRNA (PMID 30911355)
- [Chelating Agents binds to Copper] which results in increased expression of PIAS mRNA (PMID 30911355)
- [Chelating Agents binds to Copper] which results in decreased expression of PIDD1 mRNA (PMID 30911355)
- [Chelating Agents binds to Copper] which results in decreased expression of PIK3AP1 mRNA (PMID 30911355)
- [Chelating Agents binds to Copper] which results in increased expression of PIK3CA mRNA (PMID 30911355)
- [Chelating Agents binds to Copper] which results in increased expression of PIK3CB mRNA (PMID 30911355)
- [Chelating Agents binds to Copper] which results in increased expression of PIK3CD mRNA (PMID 30911355)
- [Chelating Agents binds to Copper] inhibits the reaction [U 0126 results in increased expression of PIK3R1 protein modified form] (PMID 30911355)
- [Chelating Agents binds to Copper] which results in decreased expression of PIK3R1 protein modified form (PMID 30911355)
- [Chelating Agents binds to Copper] which results in decreased phosphorylation of PIK3R1 protein (PMID 30911355)
- [Chelating Agents binds to Copper] which results in increased expression of PIK3R1 mRNA (PMID 30911355)
- [Chelating Agents binds to Copper] which results in decreased expression of PIK3R3 mRNA (PMID 30911355)
- [Chelating Agents binds to Copper] which results in increased expression of PIM1 mRNA (PMID 30911355)
- [Chelating Agents binds to Copper] which results in increased expression of PKMYT1 mRNA (PMID 30911355)
- [Chelating Agents binds to Copper] which results in increased expression of PKN1 mRNA (PMID 30911355)
- [Chelating Agents binds to Copper] which results in increased expression of PKN2 mRNA (PMID 30911355)
- [Chelating Agents binds to Copper] which results in decreased expression of PKN3 mRNA (PMID 30911355)
- [Chelating Agents binds to Copper] which results in decreased expression of PLA2G4A mRNA (PMID 30911355)
- [Chelating Agents binds to Copper] which results in increased expression of PLA2G4C mRNA (PMID 30911355)
- [Chelating Agents binds to Copper] which results in increased expression of PLAU mRNA (PMID 30911355)
- [Chelating Agents binds to Copper] which results in decreased expression of PLCD4 mRNA (PMID 30911355)
- [Chelating Agents binds to Copper] which results in decreased expression of PLCG1 mRNA (PMID 30911355)
- [Chelating Agents binds to Copper] which results in decreased expression of PLCG2 mRNA (PMID 30911355)
- [Chelating Agents binds to Copper] which results in decreased expression of PLCXD3 mRNA (PMID 30911355)
- [Chelating Agents binds to Copper] which results in decreased expression of PLD1 mRNA (PMID 30911355)
- [Chelating Agents binds to Copper] which results in decreased expression of PLEKHG5 mRNA (PMID 30911355)
- [Chelating Agents binds to Copper] which results in decreased expression of PLK1 mRNA (PMID 30911355)
- [Chelating Agents binds to Copper] which results in decreased expression of PLXNB3 mRNA (PMID 31162603)
- [Chelating Agents binds to Copper] which results in increased expression of PMAIP1 mRNA (PMID 30911355)
- [Chelating Agents binds to Copper] which affects the expression of PPARG mRNA (PMID 30911355)
- [Chelating Agents binds to Copper] which results in decreased expression of PPARGC1A mRNA (PMID 31162603)
- [Chelating Agents binds to Copper] which results in increased expression of PPM1A mRNA (PMID 30911355)
- [Chelating Agents binds to Copper] which results in increased expression of PPM1B mRNA (PMID 30911355)
